sn-glycerol 3-phosphocholine(out) = sn-glycerol 3-phosphocholine(in)
Rhea reaction RHEA:32911

Left side:
- sn-glycerol 3-phosphocholine [choline alfoscerate] (outside): CHEBI:16870; formula C8H20NO6P, charge 0; SMILES C[N+](C)(C)CCOP(=O)([O-])OC[C@H](O)CO
Right side:
- sn-glycerol 3-phosphocholine [choline alfoscerate] (inside): CHEBI:16870; formula C8H20NO6P, charge 0; SMILES C[N+](C)(C)CCOP(=O)([O-])OC[C@H](O)CO
Reaction SMILES (left to right): C[N+](C)(C)CCOP(=O)([O-])OC[C@H](O)CO>>C[N+](C)(C)CCOP(=O)([O-])OC[C@H](O)CO
Status: approved, transport across a membrane, chemically balanced.

Enzymes curated in Swiss-Prot (4 proteins, 3 organisms):
- Candida albicans (strain SC5314 / ATCC MYA-2876) (Yeast): GIT4, Glycerophosphocholine permease GIT4 (A0A1D8PN14; physiological direction left-to-right; experimental; PMID:24114876); GIT3, Major glycerophosphoinositol permease GIT3 (Q5A1L6; physiological direction left-to-right; experimental; PMID:24114876)
- Saccharomyces cerevisiae (strain ATCC 204508 / S288c) (Baker's yeast): GIT1, Glycerophosphoinositol transporter 1 (P25346; physiological direction left-to-right; experimental; PMID:16141200)
- Schizosaccharomyces pombe (strain 972 / ATCC 24843) (Fission yeast): tgp1, Plasma membrane glycerophosphodiester transmembrane transporter Tgp1 (O94342; physiological direction left-to-right; by similarity)

Literature: PMID:16141200
